A KEGG ortholog group

Functional classification
* KEGG Orthology (KO) > Brite Hierarchies > Protein families: genetic information processing > Chromosome and associated proteins
* Chromosome and associated proteins > Eukaryotic type > Histone modification proteins > HDAC complexes > Sin3A-HDAC complex

This ortholog is SIN3-HDAC complex-associated factor.
KEGG ortholog K26090
Symbol: SINHCAF

Genes in model organisms
* Homo sapiens (human): SINHCAF
* Mus musculus (house mouse): Sinhcaf
* Drosophila melanogaster (fruit fly): CG44774
* Rattus norvegicus (rat): Sinhcaf
* Danio rerio (zebrafish): sinhcafl, sinhcaf

References
* Munoz IM et al. Family with sequence similarity 60A (FAM60A) protein is a cell cycle-fluctuating regulator of the SIN3-HDAC1 histone deacetylase complex. J Biol Chem 287:32346-53 (2012) PMID:22865885
